TMPRSS7 (Homo sapiens): relations recorded in Comparative Toxicogenomics Database

TMPRSS7 is affected by aldehyde [PMID 25014914]; benzo[a]pyrene [PMID 27901495]; butanal [PMID 26079696]; cisplatin [PMID 27392435]; pentanal [PMID 26079696]; propanal [PMID 26079696]; sodium arsenite [PMID 29301061, 34032870].